superpathway of purine nucleotides de novo biosynthesis I

Organisms with evidence: Arabidopsis thaliana
Source: PlantCyc 17.0

Reactions in order:
[5-aminoimidazole ribonucleotide biosynthesis I]
1. 5-phospho-α-D-ribose 1-pyrophosphate + L-glutamine + H2O <=> 5-phospho-β-D-ribosylamine + pyrophosphate + L-glutamate (EC 2.4.2.14; PRPPAMIDOTRANS-RXN)
   enzyme: amidophosphoribosyltransferase [Arabidopsis thaliana], encoded by AT4G34740; located in plastid stroma; evidence: PMID 14977588, 7948903. Note: The gene encoding the PRPP amidotransferase (ATase) was identified and characterized in Arabiodpsis thaliana. This enzyme is encoded by a small gene family in Arabidopsis consisting of three genes. The knock-out mutant (atd2) for one of them (At4g34740, AtpurF2) showed a characteristic mutant phenotype (growth retardation, leaf chlorosis, white leaves but green cotyledons, lacking palisade mesophyll layer, disorganized thylakoid structure) that could be rescued by the wild-type gene.
2. 5-phospho-β-D-ribosylamine + ATP + glycine => H+ + ADP + phosphate + N1-(5-phospho-β-D-ribosyl)glycinamide (EC 6.3.4.13; GLYRIBONUCSYN-RXN)
   enzyme: glycinamide ribonucleotide synthetase [Arabidopsis thaliana], encoded by AT1G09830; evidence: PMID 7920700. Note: The cDNA encoding the glycinamide ribonucleotide synthetase (GAR synthetase) that catalyzes the conversion of phosphoribosyl amine to phosphoribosyl glycineamide has been isolated from Arabidopsis thaliana. The molecular function of the enzyme was confirmed by recombinant expression in E. coli and functional complementation of a GAR synthetase mutant E. coli strain.
3. an N10-formyltetrahydrofolate + N1-(5-phospho-β-D-ribosyl)glycinamide <=> a tetrahydrofolate + N2-formyl-N1-(5-phospho-β-D-ribosyl)glycinamide + H+ (EC 2.1.2.2; GART-RXN)
   enzyme: phosphoribosylglycinamide formyltransferase [Arabidopsis thaliana], encoded by AT1G31220; evidence: PMID 7920700. Note: The cDNA encoding the glycinamide ribonucleotide transformylase (GAR transformylase) that catalyzes the conversion of phosphoribosyl glycineamide to phosphoribosyl N-formylglycineamide has been isolated from Arabidopsis thaliana. The molecular function of the enzyme was confirmed by recombinant expression in E. coli and functional complementation of a GAR transformylase mutant E. coli strain. The GAR transformylase has been confirmed to be N10-formyltetrahydrofolate-dependent, which appears to be the plant specific enzyme in contrast to the additional enzyme that can employ formate being found exclusively in bacteria.
4. ATP + N2-formyl-N1-(5-phospho-β-D-ribosyl)glycinamide + L-glutamine + H2O => H+ + L-glutamate + ADP + phosphate + 2-(formamido)-N1-(5-phospho-β-D-ribosyl)acetamidine (EC 6.3.5.3; FGAMSYN-RXN)
   no enzyme is linked to this step in the database
5. ATP + 2-(formamido)-N1-(5-phospho-β-D-ribosyl)acetamidine => H+ + ADP + phosphate + 5-amino-1-(5-phospho-β-D-ribosyl)imidazole (EC 6.3.3.1; AIRS-RXN)
   enzyme: phosphoribosylformylglycinamidine cyclo-ligase [Arabidopsis thaliana], encoded by AT3G55010; evidence: PMID 8108507, 7920700, 3036807, 4084560. Note: The cDNA encoding phosphoribosylformylglycinamidine cyclo-ligase (syn. AIR synthetase) was identified and isolated from Arabidopsis thaliana. The functional confirmation of the enzymatic activity was done by functional suppression of E. coli auxotrophs using expressed Arabidopsis leaf cDNAs. The enzyme was characterized to possess a monofunctional activity which corresponds to characterized bacterial enzymes [PMID 3036807] and distinguished the protein from other eukaryotic organism with multiple enzymatic activities.
[inosine-5'-phosphate biosynthesis II]
6. 5-amino-1-(5-phospho-β-D-ribosyl)imidazole + CO2 <=> 2 H+ + 5-amino-1-(5-phospho-D-ribosyl)imidazole-4-carboxylate (EC 4.1.1.21; AIRCARBOXY-RXN)
   no enzyme is linked to this step in the database
7. ATP + 5-amino-1-(5-phospho-D-ribosyl)imidazole-4-carboxylate + L-aspartate => H+ + ADP + phosphate + 5'-phosphoribosyl-4-(N-succinocarboxamide)-5-aminoimidazole (EC 6.3.2.6; SAICARSYN-RXN)
   enzyme: phosphoribosylaminoimidazolesuccinocarboxamide synthase [Arabidopsis thaliana], encoded by AT3G21110; evidence: PMID 8938402. Note: The cDNA encoding phosphoribosylaminoimidazole-succinocarboxamide synthase (syn. SAICAR synthetase) has been identified, isolated and partially characterized from Arabidopsis thaliana. The enzyme catalyzes, under ATP consumption, the aspartate addition at the α-amino group of 4-carboxyaminoimidazole ribonucleotide (CAIR) to form 5'-phosphoribosyl-4-(N-succinocarboxamide)-5-aminoimidazole (SAICAR) which was demonstrated by the complementation of a SAICAR synthetase deficient E. coli strain. The expression of the gene was strongest in flowers, followed by stem, root and leaves and almost absent in siliques and pollen. It could be demonstrated that the encoding gene (At3g21110, AtPURC, PUR7) expression correlates with actively dividing tissues such as meristems and is responsive to growth hormones.
8. 5'-phosphoribosyl-4-(N-succinocarboxamide)-5-aminoimidazole => fumarate + 5-amino-1-(5-phospho-D-ribosyl)imidazole-4-carboxamide (EC 4.3.2.2; AICARSYN-RXN)
   no enzyme is linked to this step in the database
9. an N10-formyltetrahydrofolate + 5-amino-1-(5-phospho-D-ribosyl)imidazole-4-carboxamide <=> a tetrahydrofolate + 5-formamido-1-(5-phospho-D-ribosyl)-imidazole-4-carboxamide (EC 2.1.2.3; AICARTRANSFORM-RXN)
   no enzyme is linked to this step in the database
10. 5-formamido-1-(5-phospho-D-ribosyl)-imidazole-4-carboxamide <=> IMP + H2O (EC 3.5.4.10; IMPCYCLOHYDROLASE-RXN)
   no enzyme is linked to this step in the database
[guanosine ribonucleotides de novo biosynthesis]
11. IMP + H2O + NAD+ <=> XMP + NADH + H+ (EC 1.1.1.205; IMP-DEHYDROG-RXN)
   enzyme: IMP dehydrogenase [Glycine max], gene not recorded; located in plastid; evidence: PMID 11566360. Note: The cDNA encoding inosine monophosphate dehydrogenase (IMPDH) catalyzing the oxidation of inosine monophosphate (IMP) to xanthosine monophosphate (XMP) was isolated from nodules of Glycine max, recombinantly expressed in E. coli, and characterized. The cloned cDNA restored IMPDH activity in an E. coli mutant strain.
12. XMP + H2O + L-glutamine + ATP => 2 H+ + L-glutamate + GMP + pyrophosphate + AMP (EC 6.3.5.2; GMP-SYN-GLUT-RXN)
   no enzyme is linked to this step in the database
13. ATP + GMP <=> ADP + GDP (EC 2.7.4.8; GUANYL-KIN-RXN)
   enzyme: guanylate kinase [Arabidopsis thaliana], encoded by AGK1 (AT2G41880); evidence: PMID 10632732. Note: The cDNA encoding a guanylate kinase (AGK) was isolated and partially characterized from Arabidopsis thaliana. The gene (At2g41880, AGK-1) was expressed in all tissues investigated but found to be especially high in roots and leaves. The molecular function of catalyzing the reversible Mg2+-dependent transfer of the terminal phosphoryl group from ATP to GMP, or dGMP was confirmed by recombinant expression of the gene in E. coli. In addition, the AGK-1 rescued a guanylate kinase deficient mutant of yeast.
14. ATP + GDP => ADP + GTP (EC 2.7.4.6; GDPKIN-RXN)
   enzyme: nucleoside-diphosphate kinase [Arabidopsis thaliana], encoded by AT5G63310; evidence: PMID 15465053, 15561724, 12506203, 15927941. Note: The cDNA encoding nucleoside diphosphate kinase 2 (AtNDK-2) was identified from Arabidopsis thaliana and recombinant expressed in E. coli. The molecular function of catalyzing the exchange transfer of a γ-phosphoryl group from a nucleoside triphosphate to a nucleoside diphosphate was confirmed with purified recombinant protein and the structure and mode of action demonstrated in the crystallized protein. AtNDK-2 has been shown to be involved in the phytochrome mediated growth and developmental processes by interacting with the C-terminal domain of phytochrome A (PhyA). In addition AtNDK-2 takes part in cellular redox regulation by interacting with activated mitogen-activated protein kinases (MAPKs) conferring tolerance to environmental stresses such as reactive oxygen species (ROS) accumulation. Furthermore, AtNDK-2 has been reported to be involved in auxin-regulated processes, particularly through the mediation of polar auxin transport.
[guanosine deoxyribonucleotides de novo biosynthesis I]
15. GDP + a reduced thioredoxin => dGDP + an oxidized thioredoxin + H2O (EC 1.17.4.1; GDPREDUCT-RXN)
   enzyme: ribonucleoside-phosphate reductase [Arabidopsis thaliana], encoded by AT3G27060; evidence: PMID 16399800. Note: The cDNA encoding the small subunit (R2) of ribonucleotide reductase (RNR) has been identified and characterized in Arabidopsis thaliana. The gene (At3g27060, TSO2) belongs to a small gene family of three members which encode for the small subunit of RNR. Mutation in the TSO2 gene resulted in significantly reduced deoxynucleoside triphosphate levels (dNTP's) and developmental defects but was not lethal which has been discussed as a consequence of the presence of two more redundant genes (RNR2A, RNR2B) encoding for the small subunit or RNR.
   enzyme: ribonucleoside-diphosphate reductase [Arabidopsis thaliana], encoded by AT5G40942; evidence: PMID 16399800. Note: The cDNA encoding the small subunit (R2) of ribonucleotide reductase (RNR) has been identified and characterized in Arabiodpsis thaliana. The gene (At5g40942, RNR2B) belongs to a small gene family of three members which encode for the small subunit of RNR. Mutation in the RNR2B gene resulted in reduced deoxynucleoside triphosphate levels (dNTP's) and developmental defects but was not lethal which has been discussed as a consequence of the presence of two more redundant genes (RNR2A, TSO2) encoding for the small subunit or RNR.
   enzyme: GDP reductase [Arabidopsis thaliana], gene not recorded (protein ribonucleoside-pyrophosphate reductase); evidence: PMID 10542051, 17346262, 19492792, 16368684, 15158709, 7821432, 16399800. Note: General Background Ribonucleotide reductases (RNRs) catalyze the conversion of ribonucleotides to 2'-deoxyribonucleotides which are the precursors for DNA synthesis and repair. These enzymes are divided into three classes, I, II and III. Class I has been divided into classes Ia and Ib and recently class Ic was added (in ). All three classes share a conserved active site cysteine residue that is converted to a cysteinyl radical which abstracts a hydrogen atom form the ribose ring of the substrate. Classes I, II and III are distinguished by their metal and cofactor requirements and may vary in subunit composition, residues involved in catalysis, dependence on dioxygen, use of NDP and/or NTP substrates, electron source used as reductant, and number of allosteric sites. Class Ia enzymes are found in eukaryotes, eubacteria, bacteriophages and viruses (see the enzymes from humans, Arabidopsis thaliana and "E. coli). Class Ib enzymes are found in eubacteria (see ribonucleoside-diphosphate reductase 2 from E. coli). A class Ic enzyme has been identified in Chlamydia trachomatis. Class II enzymes have been found mostly in archaea and eubacteria (see the enzyme from Thermotoga maritima), although they were also reported from the eukaryotes Euglena gracilis and Dictyostelium discoideum. Class III (anaerobic, oxygen-sensitive) enzymes have been found in archaea, eubacteria and bacteriophages (see ribonucleoside-triphosphate reductase from E. coli). Reviewed in. About This Enzyme The class Ia ribonucleoside-diphosphate reductase (RDPR) from Arabidopsis thaliana catalyzes the conversion of all four ribonucleoside diphosphates to deoxyribonucleoside diphosphates. The active protein is a heterotetramer with an α2β2 structure. The large subunit is encoded by a single gene (AT2G21790) in the Arabidopsis genome, while the small subunit is encoded by three genes - AT3G23580, TSO2, and RNR2B. The cDNAs encoding both subunits of the Arabidopsis thaliana ribonucleotide reductase were isolated, and the proteins were recombinantly expressed in E. coli. The proteins formed an active holoenzyme and demonstrated ribonucleotide reductase activity [PMID 10542051]. The small subunit provides a dinuclear non-heme iron center and a stable tyrosyl radical while the large subunit provides the substrate-binding site, an activation site, and a specificity site. A mutation in the large subunit (clr8- crinkled leaves 8) causes chloroplast malformation and affects leaf development.
16. ATP + dGDP => ADP + dGTP (EC 2.7.4.6; DGDPKIN-RXN)
   enzyme: dGDP kinase [Arabidopsis thaliana], encoded by AT4G09320; evidence: PMID 15465053. Note: Nucleoside diphosphate kinase (NDPK) is a ubiquitous housekeeping enzyme that catalyzes the transfer of a γ-phosphoryl group from a nucleoside triphosphate (NTP) to a nucleoside diphosphate (NDP) via a transient phosphorylation of a conserved histidine residue. While all of the eukaryotic NDPKs are homohexamers, some of the prokaryotic enzymes are homotetramers. In plants, NDPKs are involved in responses to heat stress, UV-B light signaling, growth, reactive oxygen species signaling, and phytochrome signaling. Arabidopsis thaliana expresses four NDPKs, which have been named NDPK1, NDPK2, NDPK3 and NDPK4. The main difference among the different isoforms involves their regulation. For example. NDPK2 is activated by phytochromes, while NDPK1 is not. The NDPK1, NDPK2 and NDPK3 proteins were purified and crystalized, and the crystal structures were reported.
[adenosine ribonucleotides de novo biosynthesis]
17. L-aspartate + IMP + GTP => adenylosuccinate + phosphate + GDP + 2 H+ (EC 6.3.4.4; ADENYLOSUCCINATE-SYNTHASE-RXN)
   enzyme: adenylosuccinate synthase [Arabidopsis thaliana], encoded by AT3G57610; evidence: PMID 8790347, 10669609, 8819867. Note: The cDNA encoding adenylosuccinate synthetase (AdSS), the enzyme involved in the formation of the purine nucleotide AMP, has been isolated and characterized from Arabidopsis thaliana. The molecular function was confirmed by rescuing an ADSS-deficient E. coli strain. In addition the use of the microbial phytotoxin CPDQT-5 and derivatives clarified the enzyme being involved in the first of the two-step conversion of IMP to AMP, i.e. forming the intermediate adenylo-succinate. The protein was crystallized and the mode of action investigated also revealing the structural similarity between the plant AdSS and the E.coli enzyme.
18. adenylosuccinate => AMP + fumarate (EC 4.3.2.2; AMPSYN-RXN)
   no enzyme is linked to this step in the database
19. ATP + AMP <=> 2 ADP (EC 2.7.4.3; ADENYL-KIN-RXN)
   enzyme: AMP kinase [Arabidopsis thaliana], encoded by AT5G60340; evidence: PMID 11696011, 14670601, 21749322, 16664952, 18252705, 7766884, 18162585, 23121860, 15618410. Note: Adenylate kinase (AK) is ubiquitous in the cells of all living organisms and plays a crucial role in adenine nucleotide metabolism, governing the equilibrium of adenylates in vivo. In plants the enzyme's activity has profound consequences for photosynthetic and respiratory metabolism, as well as primary metabolism under low oxygen conditions (hypoxia and anoxia). Various isoforms of AK were found in different subcellular locations and with various functions in a wide range of plant species, such as Zea mays, Solanum tuberosum, and Oryza sativa. The Arabidopsis thaliana genome contains 10 genes with an adenylate/cytidylate kinase signature, eight of which identified as putative adenylate kinases (AMK1 through AMK7 and AAK6). At least two members (AMK2 and AMK5) of this gene family are targeted to plastids, AMK3 and AMK4 are cytosolic, AMK7 is mitochondrial and AAK6 is located in the nucleus. The location of AMK1 is disputed. In one report a reduced adenylate kinase activity was observe in isolated chloroplasts from mutants with disruption of AMK1, leading to the conclusion that AMK1 is located in plastids. However, later work using a stably transformed GFP-fusion with AMK1 revealed mitochondrial localization. It is possible that this enzyme has dual targeting. Expression analysis found that AMK1 to AMK5 are much higher expressed than AMK6, and that AMK7 is expressed at the detection limit. Expression of AMK2 and AMK5 was positively correlated with the expression of genes involved in photosynthesis and major carbohydrate metabolism, and the expression of AMK3, AMK4, and AMK1 was negatively correlated with genes of photosynthesis and uncorrelated with genes of carbohydrate metabolism. A significant positive correlation was found for the expression of AMK1 with genes of light-independent energy metabolism. The AAK6 gene has been cloned and expressed in Escherichia coli, and the recombinant protein was purified and characterized. The enzyme has characteristic adenylate kinase properties, with ATP as the preferred phosphate donor and AMP as the best phosphate acceptor, although the enzyme can phosporylate a few other nucleotides, including dAMP. AAK6 T-DNA insertion mutants had decreased stem growth compared with wild-type plants, suggesting it is an essential growth factor in Arabidopsis.
   enzyme: adenylate kinase [Chlamydomonas reinhardtii], encoded by CPC1 (Cre03.g183200); evidence: PMID 17932292, 15292403. Note: CPC1 is part of the central pair associated complex, which is an essential regulator of axonemal dynein activity in eukaryotc cilia. It consists of two functional domains, a single EF hand motif at the C-terminus and a centrally located adenylate kinase domain. The CPC1 complex is essential for maintaining for maintaining normal ATP concentrations in the flagellum. ProMEX peptides
   enzyme: adenylate kinase [Arabidopsis thaliana], encoded by AT2G37250; located in chloroplast; evidence: PMID 15618410. Note: The enzyme catalyzing the reversible transphosphorylation reaction that interconverts ADP to ATP and AMP, i.e. adenylate kinase has been identified and characterized in Arabidopsis thaliana. The enzyme is located in the chloroplast as demonstrated by both cellular fractionation and green fluorescent protein (GFP) localization experiments.
[adenosine deoxyribonucleotides de novo biosynthesis I]
20. ADP + a reduced thioredoxin => dADP + an oxidized thioredoxin + H2O (EC 1.17.4.1; ADPREDUCT-RXN)
   enzyme: ribonucleoside-diphosphate reductase [Arabidopsis thaliana], encoded by AT5G40942; evidence: PMID 16399800. Note: The cDNA encoding the small subunit (R2) of ribonucleotide reductase (RNR) has been identified and characterized in Arabiodpsis thaliana. The gene (At5g40942, RNR2B) belongs to a small gene family of three members which encode for the small subunit of RNR. Mutation in the RNR2B gene resulted in reduced deoxynucleoside triphosphate levels (dNTP's) and developmental defects but was not lethal which has been discussed as a consequence of the presence of two more redundant genes (RNR2A, TSO2) encoding for the small subunit or RNR.
   enzyme: ADP reductase [Arabidopsis thaliana], gene not recorded (protein ribonucleoside-pyrophosphate reductase); evidence: PMID 10542051, 17346262, 19492792, 16368684, 15158709, 7821432, 16399800. Note: General Background Ribonucleotide reductases (RNRs) catalyze the conversion of ribonucleotides to 2'-deoxyribonucleotides which are the precursors for DNA synthesis and repair. These enzymes are divided into three classes, I, II and III. Class I has been divided into classes Ia and Ib and recently class Ic was added (in ). All three classes share a conserved active site cysteine residue that is converted to a cysteinyl radical which abstracts a hydrogen atom form the ribose ring of the substrate. Classes I, II and III are distinguished by their metal and cofactor requirements and may vary in subunit composition, residues involved in catalysis, dependence on dioxygen, use of NDP and/or NTP substrates, electron source used as reductant, and number of allosteric sites. Class Ia enzymes are found in eukaryotes, eubacteria, bacteriophages and viruses (see the enzymes from humans, Arabidopsis thaliana and "E. coli). Class Ib enzymes are found in eubacteria (see ribonucleoside-diphosphate reductase 2 from E. coli). A class Ic enzyme has been identified in Chlamydia trachomatis. Class II enzymes have been found mostly in archaea and eubacteria (see the enzyme from Thermotoga maritima), although they were also reported from the eukaryotes Euglena gracilis and Dictyostelium discoideum. Class III (anaerobic, oxygen-sensitive) enzymes have been found in archaea, eubacteria and bacteriophages (see ribonucleoside-triphosphate reductase from E. coli). Reviewed in. About This Enzyme The class Ia ribonucleoside-diphosphate reductase (RDPR) from Arabidopsis thaliana catalyzes the conversion of all four ribonucleoside diphosphates to deoxyribonucleoside diphosphates. The active protein is a heterotetramer with an α2β2 structure. The large subunit is encoded by a single gene (AT2G21790) in the Arabidopsis genome, while the small subunit is encoded by three genes - AT3G23580, TSO2, and RNR2B. The cDNAs encoding both subunits of the Arabidopsis thaliana ribonucleotide reductase were isolated, and the proteins were recombinantly expressed in E. coli. The proteins formed an active holoenzyme and demonstrated ribonucleotide reductase activity [PMID 10542051]. The small subunit provides a dinuclear non-heme iron center and a stable tyrosyl radical while the large subunit provides the substrate-binding site, an activation site, and a specificity site. A mutation in the large subunit (clr8- crinkled leaves 8) causes chloroplast malformation and affects leaf development.
21. ATP + dADP => ADP + dATP (EC 2.7.4.6; DADPKIN-RXN)
   enzyme: dADP kinase [Arabidopsis thaliana], encoded by AT4G09320; evidence: PMID 15465053. Note: Nucleoside diphosphate kinase (NDPK) is a ubiquitous housekeeping enzyme that catalyzes the transfer of a γ-phosphoryl group from a nucleoside triphosphate (NTP) to a nucleoside diphosphate (NDP) via a transient phosphorylation of a conserved histidine residue. While all of the eukaryotic NDPKs are homohexamers, some of the prokaryotic enzymes are homotetramers. In plants, NDPKs are involved in responses to heat stress, UV-B light signaling, growth, reactive oxygen species signaling, and phytochrome signaling. Arabidopsis thaliana expresses four NDPKs, which have been named NDPK1, NDPK2, NDPK3 and NDPK4. The main difference among the different isoforms involves their regulation. For example. NDPK2 is activated by phytochromes, while NDPK1 is not. The NDPK1, NDPK2 and NDPK3 proteins were purified and crystalized, and the crystal structures were reported.

Genes (14): AT4G34740, AT1G09830, AT1G31220, AT3G55010, AT3G21110, AGK1, AT5G63310, AT3G27060, AT5G40942, AT4G09320, AT3G57610, AT5G60340, CPC1, AT2G37250

Identifier: PWY-841
Pathway class: Purine Nucleotide De Novo Biosynthesis
Sub-pathways: guanosine deoxyribonucleotides de novo biosynthesis I; guanosine ribonucleotides de novo biosynthesis; adenosine ribonucleotides de novo biosynthesis; adenosine deoxyribonucleotides de novo biosynthesis I; inosine-5'-phosphate biosynthesis II; 5-aminoimidazole ribonucleotide biosynthesis I
Linked pathways: L-aspartate -> L-aspartate biosynthesis; glycine -> glycine biosynthesis I; 5-phospho-α-D-ribose 1-pyrophosphate -> PRPP biosynthesis
Expected taxonomic range: Archaea; Bacteria; Eukaryota
References: PMID 16669783, 8938402, 9150241, 11737647, 17052198, 1574589

Summary:
Purine nucleotides participate in many aspects of cellular metabolism including the structure of DNA and RNA, serving as enzyme cofactors, functioning in cellular signaling, acting as phosphate group donors, and generating cellular energy. Maintenance of the proper balance of intracellular pools of these nucleotides is critical to normal function. This occurs through a combination of de novo biosynthesis and salvage pathways for pre-existing purine bases, nucleosides and nucleotides. The de novo biosynthetic pathway for purine nucleotides is highly conserved among organisms, but its regulation and the organization of the genes encoding the enzymes vary. This fourteen step pathway contains ten steps that branch at IMP to form AMP and GMP, each in two steps. Regulation of the pathway has been well studied in microbes such as Escherichia coli, Bacillus subtilis and Saccharomyces cerevisiae, but little is known about its regulation in higher eukaryotes (metazoa and plants [PMID 8938402]). The pathway appears to vary in archaea [PMID 9150241]. Some organisms, such as the mycoplasmas, do not biosynthesize purine and pyrimidine bases de novo and must rely on salvage pathways [PMID 11737647]. In Saccharomyces cerevisiae regulation of the pathway occurs at both the enzyme level as shown in this pathway, and at the genetic level. For example, at the genetic level positive-acting regulatory proteins Bas1 and Pho2 and biosynthetic intermediates 5'-phosphoribosyl-4-(N-succinocarboxamide)-5-aminoimidazole and/or 5-amino-1-(5-phospho-D-ribosyl)imidazole-4-carboxamide are required to derepress ADE gene expression. Reviewed in [PMID 17052198] and [PMID 1574589].
